Left side:
- N-acetyl-alpha-neuraminate [N-acetyl-α-neuraminate]: CHEBI:58770; formula C11H18NO9, charge -1; SMILES CC(=O)N[C@H]1[C@H]([C@H](O)[C@H](O)CO)O[C@@](O)(C(=O)[O-])C[C@@H]1O
Right side:
- aceneuramate: CHEBI:173083; formula C11H18NO9, charge -1; SMILES CC(=O)N[C@@H]([C@@H](O)[C@H](O)[C@H](O)CO)[C@@H](O)CC(=O)C(=O)[O-]
Reaction SMILES (left to right): [H][C@@]1([C@H](O)[C@H](O)CO)O[C@@](O)(C(=O)[O-])C[C@H](O)[C@H]1NC(C)=O>>CC(=O)N[C@@H]([C@@H](O)[C@H](O)[C@H](O)CO)[C@@H](O)CC(=O)C(=O)[O-]
Status: approved, chemically balanced.

Enzymes curated in Swiss-Prot (2 proteins, 2 organisms):
- Escherichia coli (strain K12): nanQ, N-acetylneuraminate anomerase NanQ (P45424; physiological direction left-to-right and right-to-left; experimental; PMID:33895133)
- Haemophilus influenzae (strain ATCC 51907 / DSM 11121 / KW20 / Rd): nanQ, N-acetylneuraminate anomerase (P44583; physiological direction left-to-right and right-to-left; by similarity)

Literature: PMID:33895133

These participants make up RHEA:67736: N-acetyl-alpha-neuraminate = aceneuramate
Comment: RHEA:67736 part of RHEA:25233
